CDK1: innate immunity interactions
Curated in InnateDB. Organism: Homo sapiens.

- CCNB1 interacts with CDK1 (physical association). coimmunoprecipitation, kidney cell line, PMID 17283331; coimmunoprecipitation, PMID 10362260; coimmunoprecipitation, PMID 10973963; biochemical, PMID 1833185; pull down, PMID 9247342; coimmunoprecipitation, PMID 9515786; coimmunoprecipitation, PMID 8070405; pull down, PMID 7799941; enzymatic study, PMID 8397207; enzymatic study, PMID 12612082; coimmunoprecipitation, PMID 8463339; coimmunoprecipitation, PMID 15989971; coimmunoprecipitation, PMID 8662825; coimmunoprecipitation, PMID 8475101; pull down, PMID 17283331; pull down, PMID 24358021
- CDK1 interacts with DAB2 (physical association). affinity chromatography technology, PMID 12881709; anti bait coimmunoprecipitation, epithelial cell, cervical cancer cell line, PMID 12881709
- CDK1 interacts with MYT1 (physical association). anti tag coimmunoprecipitation, epithelial cell, embryonic kidney cell line, PMID 10504341
- CDK1 interacts with TSC1 (physical association). coimmunoprecipitation, carcinoma cell line, PMID 11444800
- CDK1 physically interacts with DEDD (physical interaction). coimmunoprecipitation, kidney cell line, PMID 17283331
- CDK1 physically interacts with SET (physical interaction). coimmunoprecipitation, epithelial cell, colorectal cancer cell line, PMID 16474839
- Complex of 3 interactors (physical association). anti tag coimmunoprecipitation, kidney cell line, PMID 17283331
- ELAVL1 interacts with CDK1 (physical association). coimmunoprecipitation, epithelial cell, cervical cancer cell line, PMID 18593881
- FOXM1 interacts with CDK1 (physical association). anti bait coimmunoprecipitation, epithelial cell, osteosarcoma cell line, PMID 15024056; affinity chromatography technology, PMID 15024056
- GAPDH physically interacts with CDK1 (physical interaction). gst pull down, PMID 16474839; coimmunoprecipitation, epithelial cell, colorectal cancer cell line, PMID 16474839
- Phosphorylation of IL16 by CDK1 (phosphorylation reaction; CDK1 as enzyme, IL16 as enzyme target; IL16 dna). protein kinase assay, PMID 12450396
- Phosphorylation of RXRA by CDK1 (phosphorylation; CDK1 as enzyme, RXRA as enzyme target). in-gel kinase assay, PMID 10383391
- RNF2 interacts with CDK1 (physical association). anti bait coimmunoprecipitation, epithelial cell, prostate gland, PMID 24457600; affinity chromatography technology, PMID 24457600
- TSC2 interacts with CDK1 (physical association). coimmunoprecipitation, carcinoma cell line, PMID 11444800